Left side:
- 5-oxo-(6E,8Z)-octadecadienoate [5-oxo-ODE(1−)]: CHEBI:194452; formula C18H29O3, charge -1; SMILES CCCCCCCCC/C=C\C=C\C(=O)CCCC(=O)[O-]
- reduced [NADH--hemoprotein reductase]: GENERIC:14893; reactive part FADH2 (CHEBI:58307)
- O2 [dioxygen]: CHEBI:15379; formula O2, charge 0; SMILES O=O
Right side:
- 5-oxo-18-hydroxy-(6E,8Z)-octadecadienoate [5-oxo-18-HODE(1−)]: CHEBI:194460; formula C18H29O4, charge -1; SMILES O=C([O-])CCCC(=O)/C=C/C=C\CCCCCCCCCO
- oxidized [NADH--hemoprotein reductase]: GENERIC:14894; reactive part FAD (CHEBI:57692)
- H2O [water]: CHEBI:15377; formula H2O, charge 0; SMILES O
- H(+) [hydron]: CHEBI:15378; formula H, charge 1; SMILES [H+]
Reaction SMILES (left to right): CCCCCCCCC/C=C\C=C\C(=O)CCCC(=O)[O-].CC1=CC2=C(C=C1C)N(C[C@H](O)[C@H](O)[C@H](O)COP(=O)([O-])OP(=O)([O-])OC[C@H]1O[C@@H](N3C=NC4=C3N=CN=C4N)[C@H](O)[C@@H]1O)C1=C(N2)C(=O)NC(=O)N1.O=O>>O=C([O-])CCCC(=O)/C=C/C=C\CCCCCCCCCO.CC1=CC2=C(C=C1C)N(C[C@H](O)[C@H](O)[C@H](O)COP(=O)([O-])OP(=O)([O-])OC[C@H]1O[C@@H](N3C=NC4=C3N=CN=C4N)[C@H](O)[C@@H]1O)C1=NC(=O)[N-]C(=O)C1=N2.[H]O[H].[H+]
Status: approved, chemically balanced.

Literature: PMID:18287092

These participants make up RHEA:75831: 5-oxo-(6E,8Z)-octadecadienoate + reduced [NADH--hemoprotein reductase] + O2 = 5-oxo-18-hydroxy-(6E,8Z)-octadecadienoate + oxidized [NADH--hemoprotein reductase] + H2O + H(+)
